Reaction: NADH + O2 + Anisole <-> NAD+ + H2O + Formaldehyde + Phenol (SABIO-RK)

Amycolatopsis sp.: With a cytochrome as acceptor (EC 1.14.14 1.6.2), gcoA (P0DPQ7), gcoB (P0DPQ8). Source: A promiscuous cytochrome P450 aromatic O-demethylase for lignin bioconversion (PMID 29950589).
  O2 + NADH + Anisole => H2O + Phenol + NAD+ + Formaldehyde; rate law Michaelis-Menten; recombinant; 25 °C; concentration(Anisole) 5e-06 to 0.0003 M, Km(Anisole) 4.3e-05 ± 4e-06 M, concentration(unknown compound) 2e-07 M, kcat 3.5 ± 0.2 s^-1, concentration(NADH) 0.0003 M, kcat/Km(Anisole) 8.2e+04 ± 8000 M^-1 s^-1